Reaction: a (2E)-enoyl-CoA + H2O = a (3R)-3-hydroxyacyl-CoA
Not balanced or not checked.

The same reaction in each source database:
- Rhea: a (3R)-3-hydroxyacyl-CoA = a (2E)-enoyl-CoA + H2O

Names: enoyl-CoA hydratase 2
EC numbers: 4.2.1.119 (enoyl-CoA hydratase 2)
Source identifiers: Rhea 26526
MetaNetX MNXR166491
